Bcas2 (MGI:MGI:1915433)
GO-CAM causal activity model. Organism: Mus musculus.

Annotated activities:
- Bcas2 has no recorded molecular function [no data found: GO_REF:0000015]
Other statements:
- Bcas2 (part of spliceosomal complex) [sequence orthology: GO_REF:0000008]